Methazolamide
Homo sapiens, Comparative Toxicogenomics Database, MeSH D008704

Methazolamide affects the expression of protein:
- CLU, GAL, GAP43, RET, TIMP1 (PMID 12388792)

Methazolamide results in decreased activity of protein:
- CA2 (PMID 16858005)

Interactions in context:
- Methazolamide binds to and results in decreased activity of CA1 protein (PMID 17826101)
- Methazolamide binds to and results in decreased activity of CA2 protein (PMID 17826101)
- Methazolamide binds to and results in decreased activity of CA3 protein (PMID 17826101)
